Relations of Homo sapiens PARP6 in HumanCyc, through Pathway Commons
Pathway Commons derived these pairs by rule from the database's reactions. Any PMIDs belong to those reactions, and may not test the pair.

PARP6 catalyses a step that precedes the step catalysed by NAMPT [PMID 8289818, 15674325, 16783377, 22701565, 23230272, 29199039 and 1 more]; NNMT [PMID 8182091, 8575745, 15674325, 17641676, 22701565, 23230272 and 3 more].
PARP6 controls production of nicotinamide [PMID 15674325, 22701565, 23230272, 29199039, 32029454].